Rilpivirine Action Pathway
Source: PathBank, through Pathway Commons. Organism: Homo sapiens.
These relations were computed from reaction records, so a cited paper may support only one of the underlying steps.

Relations between its molecules:
ATP is used to produce adenosine 5'-monophosphate, diphosphate(4-).

Genes (0): 
Small molecules (3): ATP; adenosine 5'-monophosphate; diphosphate(4-)